Pathway: AMP biosynthesis via de novo pathway
Organism: Cronobacter sakazakii (strain ATCC BAA-894) (Enterobacter sakazakii)

Class: Purine metabolism

Sub-pathway: AMP from IMP
Step 1 of 2: Adenylosuccinate synthetase, gene purA (ESA_00187), UniProt A7MM94, EC 6.3.4.4
  IMP + L-aspartate + GTP = N(6)-(1,2-dicarboxyethyl)-AMP + GDP + phosphate + 2 H(+) [RHEA:15753]
  Cofactors: Mg(2+)
  Location: Cytoplasm
  Evidence for the pathway: by sequence model
